MNXR201967: reaction in the MetaNetX namespace

Reaction: UTP (MNXM1101474) [side 1] + ATP (MNXM3) [side 2] = UTP (MNXM1101474) [side 2] + ATP (MNXM3) [side 1]
Mass and charge balanced. Transport between compartments.
Compounds:
- UTP (MNXM1101474; chebi:46398), C9H11N2O15P3, charge -4, SMILES O=C1C=CN([C@@H]2O[C@H](COP(=O)([O-])OP(=O)([O-])OP(=O)([O-])[O-])[C@@H](O)[C@H]2O)C(=O)N1
- ATP (MNXM3; chebi:30616), C10H12N5O13P3, charge -4, SMILES NC1=NC=NC2=C1N=CN2[C@@H]1O[C@H](COP(=O)([O-])OP(=O)([O-])OP(=O)([O-])[O-])[C@@H](O)[C@H]1O

The same reaction in each source database:
- Rhea 73711: UTP(out) + ATP(in) = UTP(in) + ATP(out)
